Aromatic Compound degradation in an organism that the file does not name
Subsystem of Published model iCR744, a genome-scale metabolic model of an organism that the file does not name. It holds 9 reactions and 9 genes.
The model file names no subsystems; reactions are grouped by the subsystem or pathway that their identifiers have in BiGG, VMH, KEGG or MetaCyc, so a group may be only a fragment of its pathway.

- 4hbcoa + fdxr-4:2 + 2 h → benzcoa + fdxo-4:2 + h2o in the cytoplasm. 4-hydroxybenzoylCoA reducatse, no gene assigned.
- atp + bz + coa ⇌ amp + benzcoa + ppi in the cytoplasm. benzoate CoA ligase (EC 6.2.1.25), encoded by Rfer_3454 or Rfer_0216.
- bzsucc + succoa ⇌ bzsuccoa + succ in the cytoplasm. benzylsuccinate CoA-transferase (EC 2.8.3.15), encoded by Rfer_4167 and Rfer_4069.
- bzsuccoa + fad ⇌ fadh2 + phitcoa in the cytoplasm. benzylsuccinyl-CoA dehydrogenase, encoded by Rfer_3689.
- ch15deccoa + h2o ⇌ 6hch1eccoa in the cytoplasm. Cyclohexa-1,5-dienecarbonyl-CoA hydro-lyase (EC 4.2.1.100), encoded by Rfer_4068.
- 6hch1eccoa + nad ⇌ 6occhcoa + h + nadh in the cytoplasm. 6-hydroxycyclohex-1-ene-1-carbonyl CoA dehydrogenase (EC 1.1.1.368), encoded by Rfer_2783.
- 6occhcoa + 2 h2o ⇌ 3hpimcoa + h in the cytoplasm. 6-oxo-cyclohex-1-ene-carbonyl-CoA hydrolase (EC 3.7.1.21), encoded by Rfer_2591.
- 3hpimcoa + nad ⇌ 3opimcoa + h + nadh in the cytoplasm. 3-hydroxypimeloyl-CoA dehydrogenase (EC 1.1.1.259, 1.1.1.35), encoded by Rfer_2272.
- 3opimcoa + coa ⇌ accoa + glutcoa in the cytoplasm. oxopimelylcoa:glutarylcoa acyltransferase (EC 2.3.1, 2.3.1.16), no gene assigned.

Genes: Rfer_2272, Rfer_3454, Rfer_0216, Rfer_3689, Rfer_4167, Rfer_4069, Rfer_4068, Rfer_2783, Rfer_2591